3,3'-dihydroxy-4,4'-diketo-beta,beta-carotene (cpd24923) in ModelSEED biochemistry

formula C40H52O4, charge 0, mass 596.0; SMILES CC1=C(/C=C/C(C)=C/C=C/C(C)=C/C=C/C=C(C)/C=C/C=C(C)/C=C/C2=C(C)C(=O)[C@@H](O)CC2(C)C)C(C)(C)C[C@H](O)C1=O; InChIKey MQZIGYBFDRPAKN-UWFIBFSHSA-N

Synonyms: (3S,3'S)-astaxanthin; 3,3'-dihydroxy-beta,beta-carotene-4,4'-dione; 3S,3'S-astaxanthin

MetaCyc CPD-7847

Formed in:
- O2 + Adonirubin + Donor-H2 <=> H2O + Acceptor + 3,3'-dihydroxy-4,4'-diketo-beta,beta-carotene (rxn24672, EC 1.14.99.-)
- O2 + Adonixanthin + Donor-H2 <=> H2O + 2 H+ + Acceptor + 3,3'-dihydroxy-4,4'-diketo-beta,beta-carotene (rxn24674, EC 1.14.99.-)
- 2 O2 + Adonixanthin + 2 Donor-H2 <=> 3 H2O + 2 Acceptor + 3,3'-dihydroxy-4,4'-diketo-beta,beta-carotene (rxn40714, EC 1.14.99.64)
- 2 O2 + 4 H+ + Canthaxanthin + 4 Reduced-ferredoxins <=> 2 H2O + 3,3'-dihydroxy-4,4'-diketo-beta,beta-carotene + 4 Oxidized-ferredoxins (rxn43453)
- O2 + 2 H+ + Adonirubin + 2 Reduced-ferredoxins <=> H2O + 3,3'-dihydroxy-4,4'-diketo-beta,beta-carotene + 2 Oxidized-ferredoxins (rxn47698)
- 3,4,3',4'-tetrahydroxy-4-keto-beta,beta-carotene => H2O + 3,3'-dihydroxy-4,4'-diketo-beta,beta-carotene (rxn47895)
Consumed in:
- 2 GDP-D-rhamnose + 3,3'-dihydroxy-4,4'-diketo-beta,beta-carotene <=> 2 GDP + 2 H+ + astaxanthin dirhamnoside (rxn40536)
- 2 NADH + 2 O2 + 2 H+ + 3,3'-dihydroxy-4,4'-diketo-beta,beta-carotene => 2 H2O + 2 NAD + 2,2'-dihydroxyastaxanthin (rxn43694)
- NADH + O2 + H+ + 3,3'-dihydroxy-4,4'-diketo-beta,beta-carotene => H2O + NAD + 2-hydroxyastaxanthin (rxn45362)